GID7 (SGD:S000000544)
GO-CAM causal activity model. Organism: Saccharomyces cerevisiae S288C.

Annotated activities:
- GID7 acts in negative regulation of gluconeogenesis [mutant phenotype: PMID 12686616]
- GID7 has no recorded molecular function [no data found: GO_REF:0000015]
- GID7 acts in proteasome-mediated ubiquitin-dependent protein catabolic process [mutant phenotype: PMID 12686616]
Other statements:
- GID7 (located in cytoplasm) [high throughput direct assay: PMID 14562095]
- GID7 (located in nucleus) [high throughput direct assay: PMID 14562095]
- GID7 (part of GID complex) [direct assay: PMID 18508925]